An enzyme class
Reactions measured:
- H2O + Big endothelin-1 <-> Peptide + Endothelin-1
- H2O + Peptide E <-> Peptide + Phe-Leu
- H2O + (7-methoxycoumarin-4-yl)acetyl-Arg-Pro-Pro-Gly-Phe-Ser-Ala-Phe-Lys-(2,4-dinitrophenyl) <-> Unknown
- H2O + Bradykinin <-> Peptide + Phe-Arg
- H2O + Dynorphin B (1-13) <-> Peptide + Val-Val-Thr

EC 3.4.24.71, endothelin-converting enzyme 1 (SABIO-RK enzyme)
Other names: endothelin-converting enzyme; ECE-1
Class: Hydrolases > Acting on peptide bonds (peptide hydrolases) > Metalloendopeptidases